Type: protein family
Organism: Homo sapiens

Targets:
- [this protein family] up-regulates ERBB4 by binding. PMID 14967450
- [this protein family] up-regulates the activity of ErbB receptor family (protein family) by binding. PMID 18415007

Regulator: Neuregulin
Identifier: SIGNOR-PF37
Members: NRG2, NRG3, NRG1, NRG4